MNXR184000: reaction in the MetaNetX namespace

Reaction: O-(S-D-alanylpantetheine-4'-phosphoryl)-L-serine residue (MNXM163718) + AMP (MNXM728294) = D-alanyl-5'-AMP (MNXM164704) + ACP (MNXM740696)
Not balanced or not checked.

The same reaction in each source database:
- ModelSEED rxn41352: ACP + (D-alanyl)adenylate = AMP + H+ + D-Ala-DltC
